Pathway: Lysine biosynthesis
KEGG reference pathway map00300
Class: Metabolism > Amino acid metabolism

Lysine biosynthesis, AAA pathway, 2-oxoglutarate => 2-aminoadipate => lysine (module M00030)
Step 1: 2-Oxoglutarate + Acetyl-CoA => (R)-2-Hydroxybutane-1,2,4-tricarboxylate. Reaction R00271: Acetyl-CoA + H2O + 2-Oxoglutarate <=> (R)-2-Hydroxybutane-1,2,4-tricarboxylate + CoA [EC 2.3.3.14]. Catalysed by homocitrate synthase (LYS21, LYS20, K01655); methanogen homocitrate synthase (aksA, K10977). Genes: budding yeast LYS21, LYS20.
Step 2: (R)-2-Hydroxybutane-1,2,4-tricarboxylate <=> (Z)-But-1-ene-1,2,4-tricarboxylate. Reaction R03444: (R)-2-Hydroxybutane-1,2,4-tricarboxylate <=> (Z)-But-1-ene-1,2,4-tricarboxylate + H2O [EC 4.2.1.114, 4.2.1.-]. Catalysed by methanogen homoaconitase large subunit (aksD, K16792); methanogen homoaconitase small subunit (aksE, K16793); homoaconitase (ACO2, K17450). Genes: budding yeast ACO2.
Step 3: (Z)-But-1-ene-1,2,4-tricarboxylate <=> Homoisocitrate. Reaction R04371: Homoisocitrate <=> (Z)-But-1-ene-1,2,4-tricarboxylate + H2O [EC 4.2.1.114, 4.2.1.36]. Catalysed by homoaconitate hydratase (LYS4, K01705); methanogen homoaconitase large subunit (aksD, K16792); methanogen homoaconitase small subunit (aksE, K16793). Genes: budding yeast LYS4.
Step 4: Homoisocitrate <=> 2-Oxoadipate. Reaction R01934: Homoisocitrate + NAD+ <=> 2-Oxoadipate + CO2 + NADH + H+ [EC 1.1.1.286, 1.1.1.87]. Catalysed by homoisocitrate dehydrogenase (LYS12, K05824); methanogen homoisocitrate dehydrogenase (aksF, K10978); isocitrate--homoisocitrate dehydrogenase (HICDH, K17753). Genes: budding yeast LYS12.
Step 5: 2-Oxoadipate <=> L-2-Aminoadipate. Reaction R01939: L-2-Aminoadipate + 2-Oxoglutarate <=> 2-Oxoadipate + L-Glutamate [EC 2.6.1.39]. Catalysed by kynurenine/2-aminoadipate aminotransferase (AADAT, KAT2, K00825); aromatic amino acid aminotransferase I / 2-aminoadipate transaminase (ARO8, K00838); 2-aminoadipate transaminase (LYSN, K05825). Genes: human AADAT; budding yeast ARO8.
Step 6: L-2-Aminoadipate => L-2-Aminoadipate adenylate. Reaction R03098: L-2-Aminoadipate + ATP <=> L-2-Aminoadipate adenylate + Diphosphate [EC 1.2.1.95]. Catalysed by L-2-aminoadipate reductase (LYS2, K00143). Genes: budding yeast LYS2.
Step 7: L-2-Aminoadipate adenylate => alpha-Aminoadipoyl-S-acyl enzyme. Reaction R04863: L-2-Aminoadipate adenylate + Holo-Lys2 <=> alpha-Aminoadipoyl-S-acyl enzyme + AMP [EC 1.2.1.95]. Catalysed by L-2-aminoadipate reductase (LYS2, K00143). Genes: budding yeast LYS2.
Step 8: alpha-Aminoadipoyl-S-acyl enzyme => L-2-Aminoadipate 6-semialdehyde. Reaction R04390: alpha-Aminoadipoyl-S-acyl enzyme + NADPH + H+ <=> L-2-Aminoadipate 6-semialdehyde + Holo-Lys2 + NADP+ [EC 1.2.1.95]. Catalysed by L-2-aminoadipate reductase (LYS2, K00143). Genes: budding yeast LYS2.
Step 9: L-2-Aminoadipate 6-semialdehyde <=> N6-(L-1,3-Dicarboxypropyl)-L-lysine. Reaction R02315: N6-(L-1,3-Dicarboxypropyl)-L-lysine + NADP+ + H2O <=> L-Glutamate + L-2-Aminoadipate 6-semialdehyde + NADPH + H+ [EC 1.5.1.10]. Catalysed by saccharopine dehydrogenase (NADP+, L-glutamate forming) (LYS9, K00293); spermidine synthase / saccharopine dehydrogenase (NADP+, L-glutamate-forming) (SPE3-LYS9, K24034). Genes: budding yeast LYS9.
Step 10: N6-(L-1,3-Dicarboxypropyl)-L-lysine <=> L-Lysine. Reaction R00715: N6-(L-1,3-Dicarboxypropyl)-L-lysine + NAD+ + H2O <=> L-Lysine + 2-Oxoglutarate + NADH + H+ [EC 1.5.1.7]. Catalysed by saccharopine dehydrogenase (NAD+, L-lysine forming) (LYS1, K00290). Genes: budding yeast LYS1.

Lysine biosynthesis, acetyl-DAP pathway, aspartate => lysine (module M00525)
Step 1: L-Aspartate => 4-Phospho-L-aspartate. Reaction R00480: ATP + L-Aspartate <=> ADP + 4-Phospho-L-aspartate [EC 2.7.2.4]. Catalysed by aspartate kinase (lysC, K00928); bifunctional aspartokinase / homoserine dehydrogenase 1 (thrA, K12524); bifunctional aspartokinase / homoserine dehydrogenase 2 (metL, K12525); bifunctional diaminopimelate decarboxylase / aspartate kinase (lysAC, K12526). Genes: budding yeast HOM3; Arabidopsis AK3, AK-LYS1, CARAB-AK-LYS, AK-HSDH_I, AK-HSDH_II; E. coli lysC, thrA, metL.
Step 2: 4-Phospho-L-aspartate => L-Aspartate 4-semialdehyde. Reaction R02291: L-Aspartate 4-semialdehyde + Orthophosphate + NADP+ <=> 4-Phospho-L-aspartate + NADPH + H+ [EC 1.2.1.11]. Catalysed by aspartate-semialdehyde dehydrogenase (asd, K00133). Genes: budding yeast HOM2; Arabidopsis AT1G14810; E. coli asd.
Step 3: L-Aspartate 4-semialdehyde => (2S,4S)-4-Hydroxy-2,3,4,5-tetrahydrodipicolinate. Reaction R10147: L-Aspartate 4-semialdehyde + Pyruvate <=> (2S,4S)-4-Hydroxy-2,3,4,5-tetrahydrodipicolinate + H2O [EC 4.3.3.7]. Catalysed by 4-hydroxy-tetrahydrodipicolinate synthase (dapA, K01714). Genes: Arabidopsis DHDPS2, DHDPS1; E. coli dapA.
Step 4: (2S,4S)-4-Hydroxy-2,3,4,5-tetrahydrodipicolinate => 2,3,4,5-Tetrahydrodipicolinate. Reaction R04198: 2,3,4,5-Tetrahydrodipicolinate + NAD+ + H2O <=> (2S,4S)-4-Hydroxy-2,3,4,5-tetrahydrodipicolinate + NADH + H+ [EC 1.17.1.8]. Catalysed by 4-hydroxy-tetrahydrodipicolinate reductase (dapB, K00215). Genes: Arabidopsis AT2G44040, AT3G59890; E. coli dapB. Alternatively: Reaction R04199: 2,3,4,5-Tetrahydrodipicolinate + NADP+ + H2O <=> (2S,4S)-4-Hydroxy-2,3,4,5-tetrahydrodipicolinate + NADPH + H+ [EC 1.17.1.8]. Catalysed by 4-hydroxy-tetrahydrodipicolinate reductase (dapB, K00215). Genes: Arabidopsis AT2G44040, AT3G59890; E. coli dapB.
Step 5: 2,3,4,5-Tetrahydrodipicolinate => N-Acetyl-L-2-amino-6-oxopimelate. Reaction R04364: 2,3,4,5-Tetrahydrodipicolinate + Acetyl-CoA + H2O <=> N-Acetyl-L-2-amino-6-oxopimelate + CoA [EC 2.3.1.89, 2.3.1.-]. Catalysed by tetrahydrodipicolinate N-acetyltransferase (dapH, dapD, K05822).
Step 6: N-Acetyl-L-2-amino-6-oxopimelate => N6-Acetyl-LL-2,6-diaminoheptanedioate. Reaction R04467: N6-Acetyl-LL-2,6-diaminoheptanedioate + 2-Oxoglutarate <=> N-Acetyl-L-2-amino-6-oxopimelate + L-Glutamate [EC 2.6.1.-]. Catalysed by aminotransferase (patA, K00841).
Step 7: N6-Acetyl-LL-2,6-diaminoheptanedioate <=> LL-2,6-Diaminoheptanedioate. Reaction R02733: N6-Acetyl-LL-2,6-diaminoheptanedioate + H2O <=> Acetate + LL-2,6-Diaminoheptanedioate [EC 3.5.1.47]. Catalysed by N-acetyldiaminopimelate deacetylase (dapL, K05823).
Step 8: Reaction R02735: LL-2,6-Diaminoheptanedioate <=> meso-2,6-Diaminoheptanedioate [EC 5.1.1.7]. Catalysed by diaminopimelate epimerase (dapF, K01778). Genes: Arabidopsis AT3G53580; E. coli dapF.
Step 9: meso-2,6-Diaminoheptanedioate => L-Lysine. Reaction R00451: meso-2,6-Diaminoheptanedioate <=> L-Lysine + CO2 [EC 4.1.1.20]. Catalysed by diaminopimelate decarboxylase (lysA, K01586); bifunctional diaminopimelate decarboxylase / aspartate kinase (lysAC, K12526). Genes: Arabidopsis AT3G14390, AT5G11880; E. coli lysA.

Lysine biosynthesis, succinyl-DAP pathway, aspartate => lysine (module M00016)
Step 1: L-Aspartate => 4-Phospho-L-aspartate. Reaction R00480 (lysC, thrA, metL, lysAC), as in step 1 of module M00525.
Step 2: 4-Phospho-L-aspartate => L-Aspartate 4-semialdehyde. Reaction R02291 (asd), as in step 2 of module M00525.
Step 3: L-Aspartate 4-semialdehyde => (2S,4S)-4-Hydroxy-2,3,4,5-tetrahydrodipicolinate. Reaction R10147 (dapA), as in step 3 of module M00525.
Step 4: (2S,4S)-4-Hydroxy-2,3,4,5-tetrahydrodipicolinate => 2,3,4,5-Tetrahydrodipicolinate. Reaction R04198 (dapB), as in step 4 of module M00525. Alternatively: Reaction R04199 (dapB), as in step 4 of module M00525.
Step 5: 2,3,4,5-Tetrahydrodipicolinate => N-Succinyl-2-L-amino-6-oxoheptanedioate. Reaction R04365: Succinyl-CoA + 2,3,4,5-Tetrahydrodipicolinate + H2O <=> CoA + N-Succinyl-2-L-amino-6-oxoheptanedioate [EC 2.3.1.117]. Catalysed by 2,3,4,5-tetrahydropyridine-2,6-dicarboxylate N-succinyltransferase (dapD, K00674). Genes: E. coli dapD.
Step 6: N-Succinyl-2-L-amino-6-oxoheptanedioate <=> N-Succinyl-LL-2,6-diaminoheptanedioate. Reaction R04475: N-Succinyl-LL-2,6-diaminoheptanedioate + 2-Oxoglutarate <=> N-Succinyl-2-L-amino-6-oxoheptanedioate + L-Glutamate [EC 2.6.1.17]. Catalysed by acetylornithine/N-succinyldiaminopimelate aminotransferase (argD, K00821); N-succinyldiaminopimelate aminotransferase (dapC, K14267). Genes: E. coli argD.
Step 7: N-Succinyl-LL-2,6-diaminoheptanedioate => LL-2,6-Diaminoheptanedioate. Reaction R02734: N-Succinyl-LL-2,6-diaminoheptanedioate + H2O <=> Succinate + LL-2,6-Diaminoheptanedioate [EC 3.5.1.18]. Catalysed by succinyl-diaminopimelate desuccinylase (dapE, K01439). Genes: E. coli dapE.
Step 8: LL-2,6-Diaminoheptanedioate <=> meso-2,6-Diaminoheptanedioate. Reaction R02735 (dapF), as in step 8 of module M00525.
Step 9: meso-2,6-Diaminoheptanedioate => L-Lysine. Reaction R00451 (lysA, lysAC), as in step 9 of module M00525.

Lysine biosynthesis, DAP dehydrogenase pathway, aspartate => lysine (module M00526)
Step 1: L-Aspartate => 4-Phospho-L-aspartate. Reaction R00480 (lysC, thrA, metL, lysAC), as in step 1 of module M00525.
Step 2: 4-Phospho-L-aspartate => L-Aspartate 4-semialdehyde. Reaction R02291 (asd), as in step 2 of module M00525.
Step 3: L-Aspartate 4-semialdehyde => (2S,4S)-4-Hydroxy-2,3,4,5-tetrahydrodipicolinate. Reaction R10147 (dapA), as in step 3 of module M00525.
Step 4: (2S,4S)-4-Hydroxy-2,3,4,5-tetrahydrodipicolinate => 2,3,4,5-Tetrahydrodipicolinate. Reaction R04198 (dapB), as in step 4 of module M00525. Alternatively: Reaction R04199 (dapB), as in step 4 of module M00525.
Step 5: 2,3,4,5-Tetrahydrodipicolinate => L-2-Amino-6-oxoheptanedioate. Reaction R04336: L-2-Amino-6-oxoheptanedioate <=> 2,3,4,5-Tetrahydrodipicolinate + H2O. Non-enzymatic.
Step 6: L-2-Amino-6-oxoheptanedioate <=> meso-2,6-Diaminoheptanedioate. Reaction R02755: meso-2,6-Diaminoheptanedioate + NADP+ + H2O <=> L-2-Amino-6-oxoheptanedioate + Ammonia + NADPH + H+ [EC 1.4.1.16]. Catalysed by diaminopimelate dehydrogenase (dapdh, K03340).
Step 7: meso-2,6-Diaminoheptanedioate => L-Lysine. Reaction R00451 (lysA, lysAC), as in step 9 of module M00525.

Lysine biosynthesis, DAP aminotransferase pathway, aspartate => lysine (module M00527)
Step 1: L-Aspartate => 4-Phospho-L-aspartate. Reaction R00480 (lysC, thrA, metL, lysAC), as in step 1 of module M00525.
Step 2: 4-Phospho-L-aspartate => L-Aspartate 4-semialdehyde. Reaction R02291 (asd), as in step 2 of module M00525.
Step 3: L-Aspartate 4-semialdehyde => (2S,4S)-4-Hydroxy-2,3,4,5-tetrahydrodipicolinate. Reaction R10147 (dapA), as in step 3 of module M00525.
Step 4: (2S,4S)-4-Hydroxy-2,3,4,5-tetrahydrodipicolinate => 2,3,4,5-Tetrahydrodipicolinate. Reaction R04198 (dapB), as in step 4 of module M00525. Alternatively: Reaction R04199 (dapB), as in step 4 of module M00525.
Step 5: 2,3,4,5-Tetrahydrodipicolinate <=> LL-2,6-Diaminoheptanedioate. Reaction R07613: LL-2,6-Diaminoheptanedioate + 2-Oxoglutarate <=> 2,3,4,5-Tetrahydrodipicolinate + L-Glutamate + H2O [EC 2.6.1.83]. Catalysed by LL-diaminopimelate aminotransferase (K10206). Genes: Arabidopsis ALD1, AGD2.
Step 6: LL-2,6-Diaminoheptanedioate <=> meso-2,6-Diaminoheptanedioate. Reaction R02735 (dapF), as in step 8 of module M00525.
Step 7: meso-2,6-Diaminoheptanedioate => L-Lysine. Reaction R00451 (lysA, lysAC), as in step 9 of module M00525.

Lysine biosynthesis, mediated by LysW, 2-aminoadipate => lysine (module M00031)
Step 1: L-2-Aminoadipate => LysW-gamma-L-alpha-aminoadipate. Reaction R09775: L-2-Aminoadipate + alpha-Aminoadipate carrier protein LysW + ATP <=> LysW-gamma-L-alpha-aminoadipate + ADP + Orthophosphate [EC 6.3.2.43]. Catalysed by [lysine-biosynthesis-protein LysW]---L-2-aminoadipate ligase (lysX, K05827); alpha-aminoadipate-LysW ligase/glutamate-LysW ligase (K25032).
Step 2: LysW-gamma-L-alpha-aminoadipate => LysW-gamma-L-alpha-aminoadipyl 6-phosphate. Reaction R09776: LysW-gamma-L-alpha-aminoadipate + ATP <=> LysW-gamma-L-alpha-aminoadipyl 6-phosphate + ADP [EC 2.7.2.17]. Catalysed by [amino group carrier protein]-L-2-aminoadipate/L-glutamate 6-kinase (lysZ, argB, K05828).
Step 3: LysW-gamma-L-alpha-aminoadipyl 6-phosphate => LysW-gamma-L-alpha-aminoadipate 6-semialdehyde. Reaction R09777: LysW-gamma-L-alpha-aminoadipyl 6-phosphate + NADPH + H+ <=> LysW-gamma-L-alpha-aminoadipate 6-semialdehyde + NADP+ + Orthophosphate [EC 1.2.1.103]. Catalysed by [amino group carrier protein]-6-phospho-L-2-aminoadipate/5-phospho-L-glutamate reductase (lysY, argC, K05829).
Step 4: LysW-gamma-L-alpha-aminoadipate 6-semialdehyde => LysW-gamma-L-lysine. Reaction R09778: LysW-gamma-L-alpha-aminoadipate 6-semialdehyde + L-Glutamate <=> LysW-gamma-L-lysine + 2-Oxoglutarate [EC 2.6.1.118]. Catalysed by [amino-group carrier protein]-gamma-(L-lysyl/L-ornithyl)-L-glutamate aminotransferase (lysJ, argD, K05830).
Step 5: LysW-gamma-L-lysine => L-Lysine. Reaction R09779: LysW-gamma-L-lysine + H2O <=> L-Lysine + alpha-Aminoadipate carrier protein LysW [EC 3.5.1.130]. Catalysed by [amino group carrier protein]-lysine/ornithine hydrolase (lysK, argE, K05831).

Further reactions
* Reaction R10010: L-Lysine <=> (2R,3R)-3-Methylornithine [EC 5.4.99.58]. Catalysed by methylornithine synthase (pylB, K16180).
* (2R,3R)-3-Methylornithine + L-Lysine => (2R,3R)-3-Methylornithinyl-N6-lysine. Reaction R10011: L-Lysine + (2R,3R)-3-Methylornithine + ATP <=> (2R,3R)-3-Methylornithinyl-N6-lysine + Products of ATP breakdown [EC 6.3.2.59, 6.3.2.-]. Catalysed by 3-methylornithine--L-lysine ligase (pylC, K16181).
* (2R,3R)-3-Methylornithinyl-N6-lysine => (2R,3R)-3-Methylglutamyl-5-semialdehyde-N6-lysine. Reaction R10012: (2R,3R)-3-Methylornithinyl-N6-lysine + NAD+ + H2O <=> (2R,3R)-3-Methylglutamyl-5-semialdehyde-N6-lysine + Ammonia + NADH + H+ [EC 1.4.1.-]. Catalysed by 3-methylornithyl-N6-L-lysine dehydrogenase (pylD, K16182).
* Links (2R,3R)-3-Methylglutamyl-5-semialdehyde-N6-lysine and L-Pyrrolysine. Reaction R10013: (2R,3R)-3-Methylglutamyl-5-semialdehyde-N6-lysine <=> L-Pyrrolysine + H2O. Non-enzymatic.
* meso-2,6-Diaminoheptanedioate => UDP-N-acetylmuramoyl-L-alanyl-gamma-D-glutamyl-meso-2,6-diaminopimelate. Reaction R02788: ATP + UDP-N-acetylmuramoyl-L-alanyl-D-glutamate + meso-2,6-Diaminoheptanedioate <=> ADP + Orthophosphate + UDP-N-acetylmuramoyl-L-alanyl-gamma-D-glutamyl-meso-2,6-diaminopimelate [EC 6.3.2.13]. Catalysed by UDP-N-acetylmuramoyl-L-alanyl-D-glutamate--2,6-diaminopimelate ligase (murE, K01928); MurE/MurF fusion protein (murEF, K15792). Genes: E. coli murE.
* UDP-N-acetylmuramoyl-L-alanyl-gamma-D-glutamyl-meso-2,6-diaminopimelate => UDP-N-acetylmuramoyl-L-alanyl-D-glutamyl-6-carboxy-L-lysyl-D-alanyl-D-alanine. Reaction R04617: ATP + UDP-N-acetylmuramoyl-L-alanyl-gamma-D-glutamyl-meso-2,6-diaminopimelate + D-Alanyl-D-alanine <=> ADP + Orthophosphate + UDP-N-acetylmuramoyl-L-alanyl-D-glutamyl-6-carboxy-L-lysyl-D-alanyl-D-alanine [EC 6.3.2.10]. Catalysed by Alr-MurF fusion protein (alr-murF, K01798); UDP-N-acetylmuramoyl-tripeptide--D-alanyl-D-alanine ligase (murF, K01929); MurE/MurF fusion protein (murEF, K15792). Genes: E. coli murF.
* L-Homoserine <=> L-Aspartate 4-semialdehyde. Reaction R01773: L-Homoserine + NAD+ <=> L-Aspartate 4-semialdehyde + NADH + H+ [EC 1.1.1.3]. Catalysed by homoserine dehydrogenase (hom, K00003); bifunctional aspartokinase / homoserine dehydrogenase 1 (thrA, K12524); bifunctional aspartokinase / homoserine dehydrogenase 2 (metL, K12525). Genes: budding yeast HOM6; Arabidopsis AK-HSDH_I, AK-HSDH_II; E. coli thrA, metL.
* L-Homoserine <=> L-Aspartate 4-semialdehyde. Reaction R01775: L-Homoserine + NADP+ <=> L-Aspartate 4-semialdehyde + NADPH + H+ [EC 1.1.1.3]. Catalysed by homoserine dehydrogenase (hom, K00003); bifunctional aspartokinase / homoserine dehydrogenase 1 (thrA, K12524); bifunctional aspartokinase / homoserine dehydrogenase 2 (metL, K12525). Genes: budding yeast HOM6; Arabidopsis AK-HSDH_I, AK-HSDH_II; E. coli thrA, metL.

Modules
* Lysine biosynthesis, DAP dehydrogenase pathway, aspartate => lysine (M00526)
* Lysine biosynthesis, DAP aminotransferase pathway, aspartate => lysine (M00527)
* Lysine biosynthesis, AAA pathway, 2-oxoglutarate => 2-aminoadipate => lysine (M00030)
* Lysine biosynthesis, mediated by LysW, 2-aminoadipate => lysine (M00031)
* Lysine biosynthesis, 2-oxoglutarate => 2-oxoadipate (M00433)
* Lysine biosynthesis, acetyl-DAP pathway, aspartate => lysine (M00525)
* Lysine biosynthesis, succinyl-DAP pathway, aspartate => lysine (M00016)
* 2-Oxocarboxylic acid chain extension, 2-oxoglutarate => 2-oxoadipate => 2-oxopimelate => 2-oxosuberate (M00608)

Related pathways
* Glycolysis / Gluconeogenesis (map00010)
* Citrate cycle (TCA cycle) (map00020)
* Alanine, aspartate and glutamate metabolism (map00250)
* Glycine, serine and threonine metabolism (map00260)
* Lysine degradation (map00310)
* Peptidoglycan biosynthesis (map00550)
* Pyruvate metabolism (map00620)
* Tropane, piperidine and pyridine alkaloid biosynthesis (map00960)

Cross-references
* GO: 0009085

References
* Ledwidge R and Blanchard JS. The dual biosynthetic capability of N-acetylornithine aminotransferase in arginine and lysine biosynthesis. Biochemistry 38:3019-3024 (1999) doi:10.1021/bi982574a
* Fuchs TM et al. Characterization of a bordetella pertussis diaminopimelate (DAP) biosynthesis locus identifies dapC, a novel gene coding for an N-succinyl-L,L-DAP aminotransferase. J Bacteriol 182:3626-3631 (2000) doi:10.1128/JB.182.13.3626-3631.2000
* Zabriskie TM and Jackson MD. Lysine biosynthesis and metabolism in fungi. Nat Prod Rep 17:85-97 (2000) doi:10.1039/A801345D
* Rodionov DA et al. Regulation of lysine biosynthesis and transport genes in bacteria: yet another RNA riboswitch? Nucleic Acids Res 31:6748-57 (2003) doi:10.1093/nar/gkg900
* Velasco AM et al. Molecular evolution of the lysine biosynthetic pathways. J Mol Evol 55:445-59 (2002) doi:10.1007/s00239-002-2340-2
* Miyazaki T et al. alpha-Aminoadipate aminotransferase from an extremely thermophilic bacterium, Thermus thermophilus. Microbiology 150:2327-34 (2004) doi:10.1099/mic.0.27037-0
* Goh DL et al. Characterization of the human gene encoding alpha-aminoadipate aminotransferase (AADAT). Mol Genet Metab 76:172-80 (2002) doi:10.1016/S1096-7192(02)00037-9
* Nishiyama M. [Novel lysine biosynthesis: a key to elucidate evolution of metabolic and biosynthetic pathways] Tanpakushitsu Kakusan Koso 49:758-63 (2004)
* Nishida H et al. A prokaryotic gene cluster involved in synthesis of lysine through the amino adipate pathway: a key to the evolution of amino acid biosynthesis. Genome Res 9:1175-83 (1999) doi:10.1101/gr.9.12.1175
* Sakai H et al. Crystal structure of a lysine biosynthesis enzyme, LysX, from Thermus thermophilus HB8. J Mol Biol 332:729-40 (2003) doi:10.1016/S0022-2836(03)00946-X
* Hudson AO et al. An LL-diaminopimelate aminotransferase defines a novel variant of the lysine biosynthesis pathway in plants. Plant Physiol 140:292-301 (2006) doi:10.1104/pp.105.072629
* Horie A et al. Discovery of proteinaceous N-modification in lysine biosynthesis of Thermus thermophilus. Nat Chem Biol 5:673-9 (2009) doi:10.1038/nchembio.198
* Dairi T et al. Convergent strategies in biosynthesis. Nat Prod Rep 28:1054-86 (2011) doi:10.1039/c0np00047g
* Gaston MA et al. Functional context, biosynthesis, and genetic encoding of pyrrolysine. Curr Opin Microbiol 14:342-9 (2011) doi:10.1016/j.mib.2011.04.001
* PubMed ids linked to this entry: 10074354, 10613839, 10714900, 10850974, 12126930, 12355264, 12963379, 14627808, 15160885, 15256574, 16361515, 19620981, 21547300, 21550296
